Caption: Differentially expressed genes involved in the starch and sucrose metabolism pathways in response to CR and LR irradiation. Red letters represent DEGs and the heatmap represent the expression of the corresponding DEGs induced by CR and LR irradiation. The rectangle filled in red, blue, and gray represent the upregulated, downregulated, and non-different genes in the pathway after irradiation, respectively. Black arrow indicated a direct product.
Paper: The Mutational, Epigenetic, and Transcriptional Effects Between Mixed High-Energy Particle Field (CR) and 7Li-Ion Beams (LR) Radiation in Wheat M1 Seedlings. Bo Li, et al. Front Plant Sci. 2022;13:878420. PMC9131052, F6
Pathway figure: Mutational, Epigenetic, and Transcriptional Effects Between Mixed High-Energy Particle Field (CR) and 7Li-Ion Beams (LR) Radiation in Wheat M1 Seedlings
